S-adenosyl-L-methionine:(-)-pluviatolide 4-O-methyltransferase
KEGG reaction R11230

Equation:
S-Adenosyl-L-methionine + Pluviatolide <=> S-Adenosyl-L-homocysteine + Bursehernin

Compounds:
* S-Adenosyl-L-methionine (C00019, C15H22N6O5S)
* S-Adenosyl-L-homocysteine (C00021, C14H20N6O5S)
* Bursehernin (C21183, C21H22O6)
* Pluviatolide (C21191, C20H20O6)

Substrate-product pairs:
* Bursehernin / Pluviatolide (RC00392)

Pathways:
* Biosynthesis of various plant secondary metabolites (map00999)
* Metabolic pathways (map01100)
* Biosynthesis of secondary metabolites (map01110)

Modules:
* Podophyllotoxin biosynthesis, coniferyl alcohol => podophyllotoxin (M00902)

Enzymes:
* (-)-pluviatolide 4-O-methyltransferase (EC 2.1.1.323)

Orthologs:
* (-)-pluviatolide 4-O-methyltransferase (OMT3, K21203)

Cross-references:
* RHEA: 49039
